Pathway figure: RNA-seq of nine canine prostate cancer cell lines reveals diverse therapeutic target signatures
Paper: RNA-seq of nine canine prostate cancer cell lines reveals diverse therapeutic target signatures. Eva-Maria Packeiser, et al. Cancer Cell Int. 2022;22:54. PMC8812184, F9
Text mining of the figure suggests these Mus musculus genes: She, mic, Bel, ci, Ad, Od

Caption: A The KEGG PI3K-AKT signaling pathway (cfa04151) []. The boxes are divided into three parts depicting DEGs in PAC, PAC metastasis, and TCC cell lines from left to right. With the exception of BCR, IRS1, CCND1 and BCL2, whose Ensembl identifiers (ENSCAFG00000013773, ENSCAFG00000010397, ENSCAFG00000010700 and ENSCAFG00000000068) were not recognized by the visualization tool, genes depicted in white were not considered expressed. The boxes on the left summarize the number of identified genes in the growth factors (GF), RTK, cytokines and receptors, focal adhesion and the chemokine signaling pathway which are differentially expressed in each histopathological classification (See Fig. for details). B Western blot analysis using antibodies against PI3Kα, PI3K-p85, and Akt. Membranes were cut prior to antibody incubation and cropped to be displayed together. C Summary of the findings in the PI3K-AKT signaling pathway
